Equation: alpha-L-arabinopyanose = beta-L-arabinopyranose
Left side:
- alpha-L-arabinopyanose [α-L-arabinopyranose]: CHEBI:46987; formula C5H10O5, charge 0; SMILES O[C@@H]1[C@@H](O)[C@@H](O)CO[C@H]1O
Right side:
- beta-L-arabinopyranose [β-L-arabinopyranose]: CHEBI:40886; formula C5H10O5, charge 0; SMILES O[C@@H]1[C@@H](O)[C@@H](O)OC[C@@H]1O
Reaction SMILES (left to right): O[C@@H]1[C@@H](O)[C@@H](O)CO[C@H]1O>>O[C@@H]1[C@@H](O)[C@@H](O)OC[C@@H]1O
Status: approved, chemically balanced.

Literature: PMID:9778377, PMID:12717027

Enzyme classification: EC 5.1.3.3, aldose 1-epimerase
Gene Ontology function: GO:0004034 aldose 1-epimerase activity
Rhea entry RHEA:63332.
